Equation: L-seryl-[Goodpasture antigen-binding protein] + ATP = O-phospho-L-seryl-[Goodpasture antigen-binding protein] + ADP + H(+)
Left side:
- L-seryl-[Goodpasture antigen-binding protein]: GENERIC:14786; reactive part L-serine residue (CHEBI:29999)
- ATP [ATP(4−)]: CHEBI:30616; formula C10H12N5O13P3, charge -4; SMILES Nc1ncnc2c1ncn2[C@@H]1O[C@H](COP(=O)([O-])OP(=O)([O-])OP(=O)([O-])[O-])[C@@H](O)[C@H]1O
Right side:
- O-phospho-L-seryl-[Goodpasture antigen-binding protein]: GENERIC:14787; reactive part O-phospho-L-serine residue (CHEBI:83421)
- ADP [ADP(3−)]: CHEBI:456216; formula C10H12N5O10P2, charge -3; SMILES Nc1ncnc2c1ncn2[C@@H]1O[C@H](COP(=O)([O-])OP(=O)([O-])[O-])[C@@H](O)[C@H]1O
- H(+) [hydron]: CHEBI:15378; formula H, charge 1; SMILES [H+]
Reaction SMILES (left to right): *N[C@@H](CO)C(*)=O.NC1=NC=NC2=C1N=CN2[C@@H]1O[C@H](COP(=O)([O-])OP(=O)([O-])OP(=O)([O-])[O-])[C@@H](O)[C@H]1O>>*N[C@@H](COP(=O)([O-])[O-])C(*)=O.NC1=NC=NC2=C1N=CN2[C@@H]1O[C@H](COP(=O)([O-])OP(=O)([O-])[O-])[C@@H](O)[C@H]1O.[H+]
Status: approved, chemically balanced.

Literature: PMID:11007769, PMID:10212244

Enzyme classification: EC 2.7.11.9, [Goodpasture-antigen-binding protein] kinase
Cross-references: MetaCyc 2.7.11.9-RXN
Rhea entry RHEA:12953.
